GPR88-Gi1 signaling complex
Organism: Homo sapiens
Complex Portal accession: CPX-8432
Also called: GPCR-G protein signaling complex
Assembly: Heterotetramer

A transmembrane signaling complex which couples an orphan receptor, GPR88, to guanine nucleotide-binding proteins. Ligand binding induces a conformation change that facilitates the exchange of GDP for GTP on GNAI2. This exchange leads to the dissociation of the complex and both GTP-bound GNAI2 and the GNB1-GNG1 stimulate a number of downstream effectors, modulating GABAergic and glutamatergic signaling. May also affect the activity of several other G-protein-coupled receptors such as dopamine receptors and opioid receptors. May play a role in regulating brain and behavioral functions.

Properties: An extensive water-mediated hydrogen-bond network links the orphan receptor's extracellular domain and the G-protein, which is important for stabilizing the active conformation of GPR88. A Histidine residue at 131 in the transmembrane core of GPR88 plays pivotal role in mediating the polar network, and is also key to maintaining the functional expression of GPR88. A cavity formed by the cytoplasmic ends of the 5th and 6th transmembrane segments of GPR88 and the extreme C-terminus of a Gi1 alpha-helix, may act as a allosteric binding site.

Gene Ontology: G protein-coupled receptor signaling pathway (GO:0007186); heterotrimeric G-protein complex (GO:0005834); plasma membrane (GO:0005886); G protein-coupled receptor activity (GO:0004930)

Components:
GNB1 (Guanine nucleotide-binding protein G(I)/G(S)/G(T) subunit beta-1, UniProt P62873), 1 copy
GNAI1 (Guanine nucleotide-binding protein G(i) subunit alpha-1, UniProt P63096), 1 copy
GNGT1 (Guanine nucleotide-binding protein G(T) subunit gamma-T1, UniProt P63211), 1 copy
GPR88 (G protein-coupled receptor 88, UniProt Q9GZN0), 1 copy

Disease: Variants in GPR88 and the guanine nucleotide-binding proteins result in neurodevelopmental disorders, intellectual disability and learning difficulties (MONDO: 0014839, MONDO: 0014855).
PDB structures: 7WZ4, 7EJX
EMDB maps: EMD-32904, EMD-31164
Evidence: physical interaction evidence used in manual assertion (ECO:0000353); intact:EBI-48416454
References: PMID 35501348